Reaction: Caspase-9 cleaved <-> pool (SABIO-RK)

Homo sapiens: enzyme, CASP9 (P55211). Source: Mathematical modeling identifies inhibitors of apoptosis as mediators of positive feedback and bistability (PMID 16978046).
  Caspase-9 cleaved => pool